beta-galactosidase (EC 3.2.1.23): catalytic mechanism

Catalyses the hydrolysis of terminal non-reducing beta-D-galactose residues in beta-D-galactoside. Belongs to the glycosyl hydrolase 2 family.
Reference protein: Beta-galactosidase, lacZ (P00722) of Escherichia coli (strain K12)
Reaction: lactose (CHEBI:17716) + water (CHEBI:15377) => D-galactopyranose (CHEBI:4139) + D-glucopyranose (CHEBI:4167)

Catalytic residues:
- His358 (His357 in PDB 4v40 chain A): 
- Glu462 (Glu461 in PDB 4v40 chain A): 
- Glu538 (Glu537 in PDB 4v40 chain A): 
- His392 (His391 in PDB 4v40 chain A): 
- Glu417 (Glu416 in PDB 4v40 chain A): 
- Asp202 (Asp201 in PDB 4v40 chain A): 
- His419 (His418 in PDB 4v40 chain A): 
- Phe602 (Phe601 in PDB 4v40 chain A), main-C: 
- Asn605 (Asn604 in PDB 4v40 chain A): 
- Asn598 (Asn597 in PDB 4v40 chain A): 

Mechanism proposal 1 (rating 3 of 3): Glu537 initiates a nucleophilic attack on the substrate, which eliminates the first product. Glu461 activates the catalytic water, which attacks the enzyme-substrate adduct, eliminating the final product and returning the enzyme to its native state.
Step 1. 
References: Structures and mechanisms of glycosyl hydrolases (PMID:8535779); Glu-537, not Glu-461, is the nucleophile in the active site of (lac Z) beta-galactosidase from Escherichia coli. (PMID:1350782); High resolution refinement of β-galactosidase in a new crystal form reveals multiple metal-binding sites and provides a structural basis for α-complementation (PMID:11045615); A study of the relationships of interactions between Asp-201, Na+or K+, and galactosyl C6 hydroxyl and their effects on binding and reactivity of β-galactosidase (PMID:15060622); His-357 of β-Galactosidase (Escherichia coli) Interacts with the C3 Hydroxyl in the Transition State and Helps To Mediate Catalysis (PMID:9665715); Direct and indirect roles of His-418 in metal binding and in the activity of β-galactosidase (E. coli) (PMID:19472413)
